Pathway: IMP biosynthesis via salvage pathway
Organism: Methanococcus maripaludis (strain DSM 14266 / JCM 13030 / NBRC 101832 / S2 / LL)

Class: Purine metabolism

Sub-pathway: IMP from hypoxanthine
Step 1 of 1: Hypoxanthine/guanine phosphoribosyltransferase, gene hpt (MMP0145), UniProt Q6M0X3, EC 2.4.2.8
  IMP + diphosphate = hypoxanthine + 5-phospho-alpha-D-ribose 1-diphosphate [RHEA:17973]
  GMP + diphosphate = guanine + 5-phospho-alpha-D-ribose 1-diphosphate [RHEA:25424]
  Location: Cytoplasm
  Function: Catalyzes a salvage reaction resulting in the formation of IMP that is energically less costly than de novo synthesis.
